Manganese(IV) oxide (cpd17028) in ModelSEED biochemistry

formula MnO2, charge 0, mass 87.0; SMILES [O]=[Mn]=[O]; InChIKey NUJOXMJBOLGQSY-UHFFFAOYSA-N

Synonyms: Mangandioxid; MnIVO2; MnO2; bis(oxido)manganese; black manganese oxide; manganese binoxide; manganese peroxide; manganese superoxide

MetaCyc CPD-12610; ChEBI 136511

Consumed in:
- 2 H+ [inside] + mql7 [outside] + Manganese(IV) oxide [inside] <=> 2 H2O [inside] + Mn2+ [inside] + Menaquinone 7 [outside] (rxn13723)
- 2 H+ [inside] + methymenaquinol 7 [outside] + Manganese(IV) oxide [inside] <=> 2 H2O [inside] + Mn2+ [inside] + methylmenaquinone 7 [outside] (rxn13724)
- 12 H+ + 4 Manganese(IV) oxide => 6 H2O + O2 + 4 Manganese(3+) (rxn22016)
- 2 H+ [inside] + Manganese(IV) oxide [inside] + MKH2-7 [outside] <=> 2 H2O [inside] + Mn2+ [inside] + Menaquinone 7 [outside] (rxn30551)
- 8 H+ + 4 Manganese(IV) oxide => 2 H2O + O2 + 2 H2O2 + 4 Mn2+ (rxn40553, EC 1.11.1.M1)
- 8 H+ + 4 Manganese(IV) oxide => 4 H2O + 2 O2 + 4 Mn2+ (rxn46745, EC 1.16.3.3)
- 4 H+ + 2 Manganese(IV) oxide => 2 H2O + O2 + 2 Mn2+ (rxn53288)